Glycerophospholipid Metabolism in Escherichia coli (part 1 of 2)
Subsystem of Feist2007_EcMetabol_flux1 (BioModels MODEL3023609334), a genome-scale metabolic model of Escherichia coli. It holds 225 reactions and 20 genes.

- Acetol + H + Nicotinamide adenine dinucleotide reduced → R Propane 1 2 diol + NAD+ in the cytosol. aldose reductase acetol, encoded by gldA [b3945].
- sn Glycero 3 phosphocholine + H2O → Choline + Glycerol 3 phosphate + H in the cytosol. Glycerophosphodiester phosphodiesterase Glycerophosphocholine (EC 3.1.4.46), encoded by ugpQ [b3449].
- Dodecanoyl ACP n C120ACP + Glycerol 3 phosphate → 1 dodecanoyl sn glycerol 3 phosphate + acyl carrier protein in the cytosol. glycerol 3 phosphate acyltransferase C120 (EC 2.3.1.15), encoded by plsB [b4041].
- 1 dodecanoyl sn glycerol 3 phosphate + Dodecanoyl ACP n C120ACP → acyl carrier protein + 1 2 didodecanoyl sn glycerol 3 phosphate in the cytosol. 1 tetradecanoyl sn glycerol 3 phosphate O acyltransferase n C120 (EC 2.3.1.51), encoded by plsC [b3018].
- CTP + H + 1 2 didodecanoyl sn glycerol 3 phosphate → CDP 1 2 didodecanoylglycerol + Diphosphate in the cytosol. CDP diacylglycerol synthetase n C120 (EC 2.7.7.41), encoded by cdsA [b0175].
- CDP 1 2 didodecanoylglycerol + H2O → CMP + 2 H + 1 2 didodecanoyl sn glycerol 3 phosphate in the cytosol. CDP Diacylglycerol pyrophostatase n C120 (EC 3.6.1.26), encoded by cdh [b3918].
- H2O + 1 2 didodecanoyl sn glycerol 3 phosphate → 1 2 Diacyl sn glycerol didodecanoyl n C120 + Phosphate in the cytosol. Phosphatidate phosphatase n C120 (EC 3.1.3.4), encoded by pgpB [b1278].
- 1 2 Diacyl sn glycerol didodecanoyl n C120 + ATP → ADP + H + 1 2 didodecanoyl sn glycerol 3 phosphate in the cytosol. diacylglycerol kinase n C120 (EC 2.7.1.107), encoded by dgkA [b4042].
- CDP 1 2 didodecanoylglycerol + Glycerol 3 phosphate → CMP + H + Phosphatidylglycerophosphate didodecanoyl n C120 in the cytosol. Phosphatidylglycerol synthase n C120 (EC 2.7.8.5), encoded by pgsA [b1912].
- H2O + Phosphatidylglycerophosphate didodecanoyl n C120 → Phosphatidylglycerol didodecanoyl n C120 + Phosphate in the cytosol. phosphatidylglycerol phosphate phosphatase n C140 (EC 3.1.3.27), encoded by pgpA [b0418] or pgpB [b1278].
- 2 Acyl sn glycero 3 phosphoethanolamine n C120 + Phosphatidylglycerol didodecanoyl n C120 → acyl phosphatidylglycerol n C120 + sn Glycero 3 phosphoethanolamine in the cytosol. Lysophospholipase L2 acyltransferase 2 acyl glycerophosphoethanolamine n C120, encoded by pldB [b3825].
- sn Glycero 3 phosphoethanolamine + H2O → Ethanolamine + Glycerol 3 phosphate + H in the cytosol. Glycerophosphodiester phosphodiesterase Glycerophosphoethanolamine (EC 3.1.4.46), encoded by ugpQ [b3449].
- Glycerol 3 phosphate + Myristoyl ACP n C140ACP → 1 tetradecanoyl sn glycerol 3 phosphate + acyl carrier protein in the cytosol. glycerol 3 phosphate acyltransferase C140 (EC 2.3.1.15), encoded by plsB [b4041].
- 1 tetradecanoyl sn glycerol 3 phosphate + Myristoyl ACP n C140ACP → acyl carrier protein + 1 2 ditetradecanoyl sn glycerol 3 phosphate in the cytosol. 1 tetradecanoyl sn glycerol 3 phosphate O acyltransferase n C140 (EC 2.3.1.51), encoded by plsC [b3018].
- CTP + H + 1 2 ditetradecanoyl sn glycerol 3 phosphate → CDP 1 2 ditetradecanoylglycerol + Diphosphate in the cytosol. CDP diacylglycerol synthetase n C140 (EC 2.7.7.41), encoded by cdsA [b0175].
- CDP 1 2 ditetradecanoylglycerol + H2O → CMP + 2 H + 1 2 ditetradecanoyl sn glycerol 3 phosphate in the cytosol. CDP Diacylglycerol pyrophostatase n C140 (EC 3.6.1.26), encoded by cdh [b3918].
- H2O + 1 2 ditetradecanoyl sn glycerol 3 phosphate → 1 2 Diacyl sn glycerol ditetradecanoyl n C140 + Phosphate in the cytosol. Phosphatidate phosphatase n C140 (EC 3.1.3.4), encoded by pgpB [b1278].
- 1 2 Diacyl sn glycerol ditetradecanoyl n C140 + ATP → ADP + H + 1 2 ditetradecanoyl sn glycerol 3 phosphate in the cytosol. diacylglycerol kinase n C140 (EC 2.7.1.107), encoded by dgkA [b4042].
- CDP 1 2 ditetradecanoylglycerol + Glycerol 3 phosphate → CMP + H + Phosphatidylglycerophosphate ditetradecanoyl n C140 in the cytosol. Phosphatidylglycerol synthase n C140 (EC 2.7.8.5), encoded by pgsA [b1912].
- H2O + Phosphatidylglycerophosphate ditetradecanoyl n C140 → Phosphatidylglycerol ditetradecanoyl n C140 + Phosphate in the cytosol. phosphatidylglycerol phosphate phosphatase n C140 (EC 3.1.3.27), encoded by pgpA [b0418] or pgpB [b1278].
- 2 Acyl sn glycero 3 phosphoethanolamine n C140 + Phosphatidylglycerol ditetradecanoyl n C140 → acyl phosphatidylglycerol n C140 + sn Glycero 3 phosphoethanolamine in the cytosol. Lysophospholipase L2 acyltransferase 2 acyl glycerophosphoethanolamine n C140, encoded by pldB [b3825].
- 2 Acyl sn glycero 3 phosphoglycerol n C140 + Phosphatidylglycerol ditetradecanoyl n C140 → acyl phosphatidylglycerol n C140 + Glycerophosphoglycerol in the cytosol. Lysophospholipase L2 acyltransferase 2 acyl glycerophosphoglycerol n C140, encoded by pldB [b3825].
- Glycerophosphoglycerol + H2O → Glycerol + Glycerol 3 phosphate + H in the cytosol. Glycerophosphodiester phosphodiesterase Glycerophosphoglycerol (EC 3.1.4.46), encoded by ugpQ [b3449].
- Glycerol 3 phosphate + cis tetradec 7 enoyl acyl carrier protein n C141 → 1 tetradec 7 enoyl sn glycerol 3 phosphate + acyl carrier protein in the cytosol. glycerol 3 phosphate acyltransferase C141 (EC 2.3.1.15), encoded by plsB [b4041].
- 1 tetradec 7 enoyl sn glycerol 3 phosphate + cis tetradec 7 enoyl acyl carrier protein n C141 → acyl carrier protein + 1 2 ditetradec 7 enoyl sn glycerol 3 phosphate in the cytosol. 1 tetradec 7 enoyl sn glycerol 3 phosphate O acyltransferase n C141 (EC 2.3.1.51), encoded by plsC [b3018].
- CTP + H + 1 2 ditetradec 7 enoyl sn glycerol 3 phosphate → CDP 1 2 ditetradec 7 enoylglycerol + Diphosphate in the cytosol. CDP diacylglycerol synthetase n C141 (EC 2.7.7.41), encoded by cdsA [b0175].
- CDP 1 2 ditetradec 7 enoylglycerol + H2O → CMP + 2 H + 1 2 ditetradec 7 enoyl sn glycerol 3 phosphate in the cytosol. CDP Diacylglycerol pyrophostatase n C141 (EC 3.6.1.26), encoded by cdh [b3918].
- H2O + 1 2 ditetradec 7 enoyl sn glycerol 3 phosphate → 1 2 Diacyl sn glycerol ditetradec 7 enoyl n C141 + Phosphate in the cytosol. Phosphatidate phosphatase n C141 (EC 3.1.3.4), encoded by pgpB [b1278].
- 1 2 Diacyl sn glycerol ditetradec 7 enoyl n C141 + ATP → ADP + H + 1 2 ditetradec 7 enoyl sn glycerol 3 phosphate in the cytosol. diacylglycerol kinase n C141 (EC 2.7.1.107), encoded by dgkA [b4042].
- CDP 1 2 ditetradec 7 enoylglycerol + Glycerol 3 phosphate → CMP + H + Phosphatidylglycerophosphate ditetradec 7 enoyl n C141 in the cytosol. Phosphatidylglycerol synthase n C141 (EC 2.7.8.5), encoded by pgsA [b1912].
- H2O + Phosphatidylglycerophosphate ditetradec 7 enoyl n C141 → Phosphatidylglycerol ditetradec 7 enoyl n C141 + Phosphate in the cytosol. phosphatidylglycerol phosphate phosphatase n C141 (EC 3.1.3.27), encoded by pgpA [b0418] or pgpB [b1278].
- 2 Acyl sn glycero 3 phosphoethanolamine n C141 + Phosphatidylglycerol ditetradec 7 enoyl n C141 → acyl phosphatidylglycerol n C141 + sn Glycero 3 phosphoethanolamine in the cytosol. Lysophospholipase L2 acyltransferase 2 acyl glycerophosphoethanolamine n C141, encoded by pldB [b3825].
- 2 Acyl sn glycero 3 phosphoglycerol n C141 + Phosphatidylglycerol ditetradec 7 enoyl n C141 → acyl phosphatidylglycerol n C141 + Glycerophosphoglycerol in the cytosol. Lysophospholipase L2 acyltransferase 2 acyl glycerophosphoglycerol n C141, encoded by pldB [b3825].
- CDP 1 2 ditetradec 7 enoylglycerol + L Serine → CMP + H + phosphatidylserine ditetradec 7 enoyl n C141 in the cytosol. Phosphatidylserine syntase n C141 (EC 2.7.8.8), encoded by pssA [b2585].
- H + phosphatidylserine ditetradec 7 enoyl n C141 → CO2 + phosphatidylethanolamine ditetradec 7 enoyl n C141 in the cytosol. Phosphatidylserine decarboxylase n C141 (EC 4.1.1.65), encoded by psd [b4160].
- Glycerol 3 phosphate + Palmitoyl ACP n C160ACP → 1 hexadecanoyl sn glycerol 3 phosphate + acyl carrier protein in the cytosol. glycerol 3 phosphate acyltransferase C160 (EC 2.3.1.15), encoded by plsB [b4041].
- 1 hexadecanoyl sn glycerol 3 phosphate + Palmitoyl ACP n C160ACP → acyl carrier protein + 1 2 dihexadecanoyl sn glycerol 3 phosphate in the cytosol. 1 hexadecanoyl sn glycerol 3 phosphate O acyltransferase n C160 (EC 2.3.1.51), encoded by plsC [b3018].
- CTP + H + 1 2 dihexadecanoyl sn glycerol 3 phosphate → CDP 1 2 dihexadecanoylglycerol + Diphosphate in the cytosol. CDP diacylglycerol synthetase n C160 (EC 2.7.7.41), encoded by cdsA [b0175].
- CDP 1 2 dihexadecanoylglycerol + H2O → CMP + 2 H + 1 2 dihexadecanoyl sn glycerol 3 phosphate in the cytosol. CDP Diacylglycerol pyrophostatase n C160 (EC 3.6.1.26), encoded by cdh [b3918].
- H2O + 1 2 dihexadecanoyl sn glycerol 3 phosphate → 1 2 Diacyl sn glycerol dihexadecanoyl n C160 + Phosphate in the cytosol. Phosphatidate phosphatase n C160 (EC 3.1.3.4), encoded by pgpB [b1278].
- 1 2 Diacyl sn glycerol dihexadecanoyl n C160 + ATP → ADP + H + 1 2 dihexadecanoyl sn glycerol 3 phosphate in the cytosol. diacylglycerol kinase n C160 (EC 2.7.1.107), encoded by dgkA [b4042].
- CDP 1 2 dihexadecanoylglycerol + Glycerol 3 phosphate → CMP + H + Phosphatidylglycerophosphate dihexadecanoyl n C160 in the cytosol. Phosphatidylglycerol synthase n C160 (EC 2.7.8.5), encoded by pgsA [b1912].
- H2O + Phosphatidylglycerophosphate dihexadecanoyl n C160 → Phosphatidylglycerol dihexadecanoyl n C160 + Phosphate in the cytosol. phosphatidylglycerol phosphate phosphatase n C160 (EC 3.1.3.27), encoded by pgpA [b0418] or pgpB [b1278].
- 2 Acyl sn glycero 3 phosphoethanolamine n C160 + Phosphatidylglycerol dihexadecanoyl n C160 → acyl phosphatidylglycerol n C160 + sn Glycero 3 phosphoethanolamine in the cytosol. Lysophospholipase L2 acyltransferase 2 acyl glycerophosphoethanolamine n C160, encoded by pldB [b3825].
- 2 Acyl sn glycero 3 phosphoglycerol n C160 + Phosphatidylglycerol dihexadecanoyl n C160 → acyl phosphatidylglycerol n C160 + Glycerophosphoglycerol in the cytosol. Lysophospholipase L2 acyltransferase 2 acyl glycerophosphoglycerol n C160, encoded by pldB [b3825].
- CDP 1 2 dihexadecanoylglycerol + L Serine → CMP + H + phosphatidylserine dihexadecanoyl n C160 in the cytosol. Phosphatidylserine syntase n C160 (EC 2.7.8.8), encoded by pssA [b2585].
- H + phosphatidylserine dihexadecanoyl n C160 → CO2 + phosphatidylethanolamine dihexadecanoyl n C160 in the cytosol. Phosphatidylserine decarboxylase n C160 (EC 4.1.1.65), encoded by psd [b4160].
- Glycerol 3 phosphate + cis hexadec 9 enoyl acyl carrier protein n C161 → 1 hexadec 9 enoyl sn glycerol 3 phosphate + acyl carrier protein in the cytosol. glycerol 3 phosphate acyltransferase C161 (EC 2.3.1.15), encoded by plsB [b4041].
- 1 hexadec 9 enoyl sn glycerol 3 phosphate + cis hexadec 9 enoyl acyl carrier protein n C161 → acyl carrier protein + 1 2 dihexadec 9 enoyl sn glycerol 3 phosphate in the cytosol. 1 hexadec 7 enoyl sn glycerol 3 phosphate O acyltransferase n C161 (EC 2.3.1.51), encoded by plsC [b3018].
- CTP + H + 1 2 dihexadec 9 enoyl sn glycerol 3 phosphate → CDP 1 2 dihexadec 9 enoylglycerol + Diphosphate in the cytosol. CDP diacylglycerol synthetase n C161 (EC 2.7.7.41), encoded by cdsA [b0175].
- CDP 1 2 dihexadec 9 enoylglycerol + H2O → CMP + 2 H + 1 2 dihexadec 9 enoyl sn glycerol 3 phosphate in the cytosol. CDP Diacylglycerol pyrophostatase n C161 (EC 3.6.1.26), encoded by cdh [b3918].
- H2O + 1 2 dihexadec 9 enoyl sn glycerol 3 phosphate → 1 2 Diacyl sn glycerol dihexadec 9 enoyl n C161 + Phosphate in the cytosol. Phosphatidate phosphatase n C161 (EC 3.1.3.4), encoded by pgpB [b1278].
- 1 2 Diacyl sn glycerol dihexadec 9 enoyl n C161 + ATP → ADP + H + 1 2 dihexadec 9 enoyl sn glycerol 3 phosphate in the cytosol. diacylglycerol kinase n C161 (EC 2.7.1.107), encoded by dgkA [b4042].
- CDP 1 2 dihexadec 9 enoylglycerol + Glycerol 3 phosphate → CMP + H + Phosphatidylglycerophosphate dihexadec 9 enoyl n C161 in the cytosol. Phosphatidylglycerol synthase n C161 (EC 2.7.8.5), encoded by pgsA [b1912].
- H2O + Phosphatidylglycerophosphate dihexadec 9 enoyl n C161 → Phosphatidylglycerol dihexadec 9 enoyl n C161 + Phosphate in the cytosol. phosphatidylglycerol phosphate phosphatase n C161 (EC 3.1.3.27), encoded by pgpA [b0418] or pgpB [b1278].
- 2 S Adenosyl L methionine + Phosphatidylglycerol dihexadec 9 enoyl n C161 → 2 S Adenosyl L homocysteine + cyclopropane phosphatidylglycerol dihexadec 9 10 cyclo anoyl n C160 cyclo + 2 H in the cytosol. cyclopropane fatty acid synthase Phosphatidylglycerol n C160 (EC 2.1.1.79), encoded by cfa [b1661].
- 2 Acyl sn glycero 3 phosphoethanolamine n C161 + Phosphatidylglycerol dihexadec 9 enoyl n C161 → acyl phosphatidylglycerol n C161 + sn Glycero 3 phosphoethanolamine in the cytosol. Lysophospholipase L2 acyltransferase 2 acyl glycerophosphoethanolamine n C161, encoded by pldB [b3825].
- 2 Acyl sn glycero 3 phosphoglycerol n C161 + Phosphatidylglycerol dihexadec 9 enoyl n C161 → acyl phosphatidylglycerol n C161 + Glycerophosphoglycerol in the cytosol. Lysophospholipase L2 acyltransferase 2 acyl glycerophosphoglycerol n C161, encoded by pldB [b3825].
- CDP 1 2 dihexadec 9 enoylglycerol + L Serine → CMP + H + phosphatidylserine dihexadec 9 enoyl n C161 in the cytosol. Phosphatidylserine syntase n C161 (EC 2.7.8.8), encoded by pssA [b2585].
- H + phosphatidylserine dihexadec 9 enoyl n C161 → CO2 + phosphatidylethanolamine dihexadec 9enoyl n C161 in the cytosol. Phosphatidylserine decarboxylase n C161 (EC 4.1.1.65), encoded by psd [b4160].
- 2 S Adenosyl L methionine + phosphatidylethanolamine dihexadec 9enoyl n C161 → 2 S Adenosyl L homocysteine + cyclopropane phosphatidylethanolamine dihexadec 9 10 cyclo anoyl n C160 cyclo + 2 H in the cytosol. cyclopropane fatty acid synthase Phosphatidylethanolamine n C160 (EC 2.1.1.79), encoded by cfa [b1661].
- Glycerol 3 phosphate + Octadecanoyl ACP n C180ACP → 1 octadecanoyl sn glycerol 3 phosphate + acyl carrier protein in the cytosol. glycerol 3 phosphate acyltransferase C180 (EC 2.3.1.15), encoded by plsB [b4041].
- 1 octadecanoyl sn glycerol 3 phosphate + Octadecanoyl ACP n C180ACP → acyl carrier protein + 1 2 dioctadecanoyl sn glycerol 3 phosphate in the cytosol. 1 octadecanoyl sn glycerol 3 phosphate O acyltransferase n C180 (EC 2.3.1.51), encoded by plsC [b3018].
- CTP + H + 1 2 dioctadecanoyl sn glycerol 3 phosphate → CDP 1 2 dioctadecanoylglycerol + Diphosphate in the cytosol. CDP diacylglycerol synthetase n C180 (EC 2.7.7.41), encoded by cdsA [b0175].
- CDP 1 2 dioctadecanoylglycerol + H2O → CMP + 2 H + 1 2 dioctadecanoyl sn glycerol 3 phosphate in the cytosol. CDP Diacylglycerol pyrophostatase n C180 (EC 3.6.1.26), encoded by cdh [b3918].
- H2O + 1 2 dioctadecanoyl sn glycerol 3 phosphate → 1 2 Diacyl sn glycerol dioctadecanoyl n C180 + Phosphate in the cytosol. Phosphatidate phosphatase n C180 (EC 3.1.3.4), encoded by pgpB [b1278].
- 1 2 Diacyl sn glycerol dioctadecanoyl n C180 + ATP → ADP + H + 1 2 dioctadecanoyl sn glycerol 3 phosphate in the cytosol. diacylglycerol kinase n C180 (EC 2.7.1.107), encoded by dgkA [b4042].
- CDP 1 2 dioctadecanoylglycerol + Glycerol 3 phosphate → CMP + H + Phosphatidylglycerophosphate dioctadecanoyl n C180 in the cytosol. Phosphatidylglycerol synthase n C180 (EC 2.7.8.5), encoded by pgsA [b1912].
- H2O + Phosphatidylglycerophosphate dioctadecanoyl n C180 → Phosphatidylglycerol dioctadecanoyl n C180 + Phosphate in the cytosol. phosphatidylglycerol phosphate phosphatase n C180 (EC 3.1.3.27), encoded by pgpA [b0418] or pgpB [b1278].
- 2 Acyl sn glycero 3 phosphoethanolamine n C180 + Phosphatidylglycerol dioctadecanoyl n C180 → acyl phosphatidylglycerol n C180 + sn Glycero 3 phosphoethanolamine in the cytosol. Lysophospholipase L2 acyltransferase 2 acyl glycerophosphoethanolamine n C180, encoded by pldB [b3825].
- 2 Acyl sn glycero 3 phosphoglycerol n C180 + Phosphatidylglycerol dioctadecanoyl n C180 → acyl phosphatidylglycerol n C180 + Glycerophosphoglycerol in the cytosol. Lysophospholipase L2 acyltransferase 2 acyl glycerophosphoglycerol n C180, encoded by pldB [b3825].
- CDP 1 2 dioctadecanoylglycerol + L Serine → CMP + H + phosphatidylserine dioctadecanoyl n C180 in the cytosol. Phosphatidylserine syntase n C180 (EC 2.7.8.8), encoded by pssA [b2585].
- H + phosphatidylserine dioctadecanoyl n C180 → CO2 + phosphatidylethanolamine dioctadecanoyl n C180 in the cytosol. Phosphatidylserine decarboxylase n C180 (EC 4.1.1.65), encoded by psd [b4160].
- Glycerol 3 phosphate + cis octadec 11 enoyl acyl carrier protein n C181 → 1 octadec 11 enoyl sn glycerol 3 phosphate + acyl carrier protein in the cytosol. glycerol 3 phosphate acyltransferase C181 (EC 2.3.1.15), encoded by plsB [b4041].
- 1 octadec 11 enoyl sn glycerol 3 phosphate + cis octadec 11 enoyl acyl carrier protein n C181 → acyl carrier protein + 1 2 dioctadec 11 enoyl sn glycerol 3 phosphate in the cytosol. 1 octadec 7 enoyl sn glycerol 3 phosphate O acyltransferase n C181 (EC 2.3.1.51), encoded by plsC [b3018].
- CTP + H + 1 2 dioctadec 11 enoyl sn glycerol 3 phosphate → CDP 1 2 dioctadec 11 enoylglycerol + Diphosphate in the cytosol. CDP diacylglycerol synthetase n C181 (EC 2.7.7.41), encoded by cdsA [b0175].
- CDP 1 2 dioctadec 11 enoylglycerol + H2O → CMP + 2 H + 1 2 dioctadec 11 enoyl sn glycerol 3 phosphate in the cytosol. CDP Diacylglycerol pyrophostatase n C181 (EC 3.6.1.26), encoded by cdh [b3918].
- H2O + 1 2 dioctadec 11 enoyl sn glycerol 3 phosphate → 1 2 Diacyl sn glycerol dioctadec 11 enoyl n C181 + Phosphate in the cytosol. Phosphatidate phosphatase n C181 (EC 3.1.3.4), encoded by pgpB [b1278].
- 1 2 Diacyl sn glycerol dioctadec 11 enoyl n C181 + ATP → ADP + H + 1 2 dioctadec 11 enoyl sn glycerol 3 phosphate in the cytosol. diacylglycerol kinase n C181 (EC 2.7.1.107), encoded by dgkA [b4042].
- CDP 1 2 dioctadec 11 enoylglycerol + Glycerol 3 phosphate → CMP + H + Phosphatidylglycerophosphate dioctadec 11 enoyl n C181 in the cytosol. Phosphatidylglycerol synthase n C181 (EC 2.7.8.5), encoded by pgsA [b1912].
- H2O + Phosphatidylglycerophosphate dioctadec 11 enoyl n C181 → Phosphatidylglycerol dioctadec 11 enoyl n C181 + Phosphate in the cytosol. phosphatidylglycerol phosphate phosphatase n C181 (EC 3.1.3.27), encoded by pgpB [b1278] or pgpA [b0418].
- 2 S Adenosyl L methionine + Phosphatidylglycerol dioctadec 11 enoyl n C181 → 2 S Adenosyl L homocysteine + cyclopropane phosphatidylglycerol dioctadec 11 12 cyclo anoyl n C180 cyclo + 2 H in the cytosol. cyclopropane fatty acid synthase Phosphatidylglycerol n C180 (EC 2.1.1.79), encoded by cfa [b1661].
- 2 Acyl sn glycero 3 phosphoethanolamine n C181 + Phosphatidylglycerol dioctadec 11 enoyl n C181 → acyl phosphatidylglycerol n C181 + sn Glycero 3 phosphoethanolamine in the cytosol. Lysophospholipase L2 acyltransferase 2 acyl glycerophosphoethanolamine n C181, encoded by pldB [b3825].
- 2 Acyl sn glycero 3 phosphoglycerol n C181 + Phosphatidylglycerol dioctadec 11 enoyl n C181 → acyl phosphatidylglycerol n C181 + Glycerophosphoglycerol in the cytosol. Lysophospholipase L2 acyltransferase 2 acyl glycerophosphoglycerol n C181, encoded by pldB [b3825].
- CDP 1 2 dioctadec 11 enoylglycerol + L Serine → CMP + H + phosphatidylserine dioctadec 11 enoyl n C181 in the cytosol. Phosphatidylserine syntase n C181 (EC 2.7.8.8), encoded by pssA [b2585].
- H + phosphatidylserine dioctadec 11 enoyl n C181 → CO2 + phosphatidylethanolamine dioctadec 11 enoyl n C181 in the cytosol. Phosphatidylserine decarboxylase n C181 (EC 4.1.1.65), encoded by psd [b4160].
- 2 S Adenosyl L methionine + phosphatidylethanolamine dioctadec 11 enoyl n C181 → 2 S Adenosyl L homocysteine + cyclopropane phosphatidylethanolamine dioctadec 11 12 cyclo anoyl n C180 cyclo + 2 H in the cytosol. cyclopropane fatty acid synthase Phosphatidylethanolamine n C180 (EC 2.1.1.79), encoded by cfa [b1661].
- CDP 1 2 ditetradecanoylglycerol + L Serine → CMP + H + phosphatidylserine ditetradecanoyl n C140 in the cytosol. Phosphatidylserine syntase n C140 (EC 2.7.8.8), encoded by pssA [b2585].
- H + phosphatidylserine ditetradecanoyl n C140 → CO2 + phosphatidylethanolamine ditetradecanoyl n C140 in the cytosol. Phosphatidylserine decarboxylase n C140 (EC 4.1.1.65), encoded by psd [b4160].
- 2 Acyl sn glycero 3 phosphoglycerol n C120 + Phosphatidylglycerol didodecanoyl n C120 → acyl phosphatidylglycerol n C120 + Glycerophosphoglycerol in the cytosol. Lysophospholipase L2 acyltransferase 2 acyl glycerophosphoglycerol n C120, encoded by pldB [b3825].
- CDP 1 2 didodecanoylglycerol + L Serine → CMP + H + phosphatidylserine didodecanoyl n C120 in the cytosol. Phosphatidylserine syntase n C120 (EC 2.7.8.8), encoded by pssA [b2585].
- H + phosphatidylserine didodecanoyl n C120 → CO2 + phosphatidylethanolamine didodecanoyl n C120 in the cytosol. Phosphatidylserine decarboxylase n C120 (EC 4.1.1.65), encoded by psd [b4160].
- sn Glycero 3 phosphocholine + H2O → Choline + Glycerol 3 phosphate + H in the periplasm. Glycerophosphodiester phosphodiesterase Glycerophosphocholine (EC 3.1.4.46), encoded by glpQ [b2239].
- Glycerophosphoserine + H2O → Glycerol 3 phosphate + H + L Serine in the cytosol. Glycerophosphodiester phosphodiesterase Glycerophosphoserine (EC 3.1.4.46), encoded by ugpQ [b3449].
- Glycerophosphoserine + H2O → Glycerol 3 phosphate + H + L Serine in the periplasm. Glycerophosphodiester phosphodiesterase Glycerophosphoserine (EC 3.1.4.46), encoded by glpQ [b2239].
- sn Glycero 3 phospho 1 inositol + H2O → Glycerol 3 phosphate + H + myo Inositol in the cytosol. Glycerophosphodiester phosphodiesterase Glycerophosphoinositol (EC 3.1.4.46), encoded by ugpQ [b3449].
- sn Glycero 3 phospho 1 inositol + H2O → Glycerol 3 phosphate + H + myo Inositol in the periplasm. Glycerophosphodiester phosphodiesterase Glycerophosphoinositol (EC 3.1.4.46), encoded by glpQ [b2239].
- 2 dodecanoyl sn glycerol 3 phosphate + H2O → Dodecanoate n C120 + Glycerol 3 phosphate + 2 H in the cytosol. Lysophospholipase L2 2 acylglycerophosphotidate n C120 (EC 3.1.1.5), encoded by pldB [b3825].
- 2 Acyl sn glycero 3 phosphoethanolamine n C120 + ATP + Dodecanoate n C120 → AMP + phosphatidylethanolamine didodecanoyl n C120 + Diphosphate in the cytosol. 2 acyl glycerophospho ethanolamine acyltransferase n C120 (EC 2.3.1.40), encoded by aas [b2836].
- 2 Acyl sn glycero 3 phosphoglycerol n C120 + ATP + Dodecanoate n C120 → AMP + Phosphatidylglycerol didodecanoyl n C120 + Diphosphate in the cytosol. 2 acyl glycerophospho glycerol acyltransferase n C120 (EC 2.3.1.40), encoded by aas [b2836].
- 2 tetradecanoyl sn glycerol 3 phosphate + H2O → Glycerol 3 phosphate + 2 H + tetradecanoate n C140 in the cytosol. Lysophospholipase L2 2 acylglycerophosphotidate n C140 (EC 3.1.1.5), encoded by pldB [b3825].
- 2 Acyl sn glycero 3 phosphoethanolamine n C140 + ATP + tetradecanoate n C140 → AMP + phosphatidylethanolamine ditetradecanoyl n C140 + Diphosphate in the cytosol. 2 acyl glycerophospho ethanolamine acyltransferase n C140 (EC 2.3.1.40), encoded by aas [b2836].
- 2 Acyl sn glycero 3 phosphoglycerol n C140 + ATP + tetradecanoate n C140 → AMP + Phosphatidylglycerol ditetradecanoyl n C140 + Diphosphate in the cytosol. 2 acyl glycerophospho glycerol acyltransferase n C140 (EC 2.3.1.40), encoded by aas [b2836].
- 2 tetradec 7 enoyl sn glycerol 3 phosphate + H2O → Glycerol 3 phosphate + 2 H + tetradecenoate n C141 in the cytosol. Lysophospholipase L2 2 acylglycerophosphotidate n C141 (EC 3.1.1.5), encoded by pldB [b3825].
- 2 Acyl sn glycero 3 phosphoethanolamine n C141 + ATP + tetradecenoate n C141 → AMP + phosphatidylethanolamine ditetradec 7 enoyl n C141 + Diphosphate in the cytosol. 2 acyl glycerophospho ethanolamine acyltransferase n C141 (EC 2.3.1.40), encoded by aas [b2836].
- 2 Acyl sn glycero 3 phosphoglycerol n C141 + ATP + tetradecenoate n C141 → AMP + Phosphatidylglycerol ditetradec 7 enoyl n C141 + Diphosphate in the cytosol. 2 acyl glycerophospho glycerol acyltransferase n C141 (EC 2.3.1.40), encoded by aas [b2836].
- 2 hexadecanoyl sn glycerol 3 phosphate + H2O → Glycerol 3 phosphate + 2 H + Hexadecanoate n C160 in the cytosol. Lysophospholipase L2 2 acylglycerophosphotidate n C160 (EC 3.1.1.5), encoded by pldB [b3825].
- 2 Acyl sn glycero 3 phosphoethanolamine n C160 + ATP + Hexadecanoate n C160 → AMP + phosphatidylethanolamine dihexadecanoyl n C160 + Diphosphate in the cytosol. 2 acyl glycerophospho ethanolamine acyltransferase n C160 (EC 2.3.1.40), encoded by aas [b2836].
- 2 Acyl sn glycero 3 phosphoglycerol n C160 + ATP + Hexadecanoate n C160 → AMP + Phosphatidylglycerol dihexadecanoyl n C160 + Diphosphate in the cytosol. 2 acyl glycerophospho glycerol acyltransferase n C160 (EC 2.3.1.40), encoded by aas [b2836].
- 2 hexadec 9 enoyl sn glycerol 3 phosphate + H2O → Glycerol 3 phosphate + 2 H + Hexadecenoate n C161 in the cytosol. Lysophospholipase L2 2 acylglycerophosphotidate n C161 (EC 3.1.1.5), encoded by pldB [b3825].
- 2 Acyl sn glycero 3 phosphoethanolamine n C161 + ATP + Hexadecenoate n C161 → AMP + phosphatidylethanolamine dihexadec 9enoyl n C161 + Diphosphate in the cytosol. 2 acyl glycerophospho ethanolamine acyltransferase n C161 (EC 2.3.1.40), encoded by aas [b2836].
- 2 Acyl sn glycero 3 phosphoglycerol n C161 + ATP + Hexadecenoate n C161 → AMP + Phosphatidylglycerol dihexadec 9 enoyl n C161 + Diphosphate in the cytosol. 2 acyl glycerophospho glycerol acyltransferase n C161 (EC 2.3.1.40), encoded by aas [b2836].
- 2 octadecanoyl sn glycerol 3 phosphate + H2O → Glycerol 3 phosphate + 2 H + octadecanoate n C180 in the cytosol. Lysophospholipase L2 2 acylglycerophosphotidate n C180 (EC 3.1.1.5), encoded by pldB [b3825].
- 2 Acyl sn glycero 3 phosphoethanolamine n C180 + ATP + octadecanoate n C180 → AMP + phosphatidylethanolamine dioctadecanoyl n C180 + Diphosphate in the cytosol. 2 acyl glycerophospho ethanolamine acyltransferase n C180 (EC 2.3.1.40), encoded by aas [b2836].